Reaction: Quillaic acid 3-O-beta-D-galactosyl-1,2-beta-D-glucuronide + UDP-D-xylose <=> Quillaic acid 3-O-beta-D-xylosyl-1,3-(beta-D-galactosyl-1,2)-beta-D-glucuronide + UDP
KEGG reaction R13153

Equation
Quillaic acid 3-O-beta-D-galactosyl-1,2-beta-D-glucuronide + UDP-D-xylose <=> Quillaic acid 3-O-beta-D-xylosyl-1,3-(beta-D-galactosyl-1,2)-beta-D-glucuronide + UDP

Compounds
UDP (C00015, C9H14N2O12P2)
UDP-D-xylose (C00190, C14H22N2O16P2)
Quillaic acid 3-O-beta-D-galactosyl-1,2-beta-D-glucuronide (C22653, C42H64O16)
Quillaic acid 3-O-beta-D-xylosyl-1,3-(beta-D-galactosyl-1,2)-beta-D-glucuronide (C22654, C47H72O20)

Substrate-product pairs
Quillaic acid 3-O-beta-D-galactosyl-1,2-beta-D-glucuronide / Quillaic acid 3-O-beta-D-xylosyl-1,3-(beta-D-galactosyl-1,2)-beta-D-glucuronide (RC00049)

Pathways
Biosynthesis of various plant secondary metabolites (map00999)
Metabolic pathways (map01100)
Biosynthesis of secondary metabolites (map01110)

Modules
QS-7 biosynthesis, 2,3-epoxysqualene => QS-7 (M00971)

Enzymes
(EC 2.4.2.-)

Orthologs
quillaic acid 3-O-Gal-1,2-GlcA beta-1,3-xylosyltransferase (UGT73CX1, K26485)

Comment
xylosyltransferase

References
Reed J et al. Elucidation of the pathway for biosynthesis of saponin adjuvants from the soapbark tree. Science 379:1252-1264 (2023) PMID:36952412
